scutelarin
EC 3.4.21.60
Class: Hydrolases > Acting on peptide bonds (peptidases) > Serine endopeptidases
Also called: taipan activator; Oxyuranus scutellatus prothrombin-activating proteinase

Reaction:
- Selective cleavage of Arg!Thr and Arg!Ile in prothrombin to form thrombin and two inactive fragments

Comment:
- From the venom of the Taipan snake (Oxyuranus scutellatus). Converts prothrombin to thrombin. Specificity is similar to that of Factor Xa (EC 3.4.21.6). However, unlike Factor Xa this enzyme can cleave its target in the absence of coagulation Factor Va. Activity is potentiated by phospholipid and Ca2+ which binds via gamma-carboxyglutamic acid residues. Similar enzymes are known from the venom of other Australian elapid snakes, including Pseudonaja textilis textilis, Oxyuranus microlepidotus and Demansia nuchalis affinis. A member of peptidase family S1.

History:
- EC 3.4.21.60 created 1978 as EC 3.4.99.28, transferred 1992 to EC 3.4.21.60, modified 2010, modified 2011

References:
- Walker FJ et al. Characterization of the prothrombin activator from the venom of Oxyuranus scutellatus scutellatus (taipan venom). Biochemistry 19:1020-3 (1980) PMID:6986908
- Speijer H et al. Prothrombin activation by an activator from the venom of Oxyuranus scutellatus (Taipan snake). J Biol Chem 261:13258-67 (1986) PMID:3531198
